NMD2 (SGD:S000001119)
GO-CAM causal activity model. Organism: Saccharomyces cerevisiae S288C.

Annotated activities:
- NMD2 acts in DNA recombination [mutant phenotype: PMID 23390378]
- NMD2 has no recorded molecular function [no data found: GO_REF:0000015]
- NMD2 acts in nuclear-transcribed mRNA catabolic process, 3'-5' exonucleolytic nonsense-mediated decay [genetic interaction: PMID 12881429]
- NMD2 acts in nuclear-transcribed mRNA catabolic process, nonsense-mediated decay [mutant phenotype: PMID 16611983]
Other statements:
- NMD2 (located in cytoplasm) [direct assay: PMID 16043493]